Reaction: H2O + Lys-4-methylcoumaryl-7-amide <-> L-Lysine + 7-Amino-4-methylcoumarin (SABIO-RK)

Homo sapiens: Aminopeptidases (EC 3.4.11), LVRN (Q6Q4G3). Source: Laeverin/aminopeptidase Q, a novel bestatin-sensitive leucine aminopeptidase belonging to the M1 family of aminopeptidases (PMID 17525158).
  Lys-4-methylcoumaryl-7-amide + H2O => L-Lysine + 7-Amino-4-methylcoumarin; rate law Michaelis-Menten; recombinant; pH 7, 37 °C; kcat 2.7 ± 0.2 s^-1, kcat/Km(Lys-4-methylcoumaryl-7-amide) 6.43e+07 ± 3.6e+06 M^-1 s^-1, Km(Lys-4-methylcoumaryl-7-amide) 4.15e-05 ± 5.1e-06 M
Homo sapiens: cytosol alanyl aminopeptidase (EC 3.4.11.14).
  H2O + Lys-4-methylcoumaryl-7-amide => L-Lysine + 7-Amino-4-methylcoumarin; pH 7.5, 37 °C; Km(Lys-4-methylcoumaryl-7-amide) 0.00022 M, kcat 13.2 s^-1, kcat/Km(Lys-4-methylcoumaryl-7-amide) 6e+10 M^-1 s^-1